Data on one enzyme class from the literature (BRENDA)

Itagaki, E. Studies on steroid monooxygenase from Cylindrocarpon radicicola ATCC 11011. Oxygenative lactonization of androstenedione to testololactone (1986), J. Biochem., 99, 825-832.
Organisms: Ilyonectria destructans
Substrates and products: androst-4-ene-3,17-dione + NADPH + O2 -> 3-oxo-13,17-secoandrost-4-ene-17,13alpha-lactone + NADP+ + H2O (product: testololactone)
Cofactors: NADPH (absolute requirement)
Inhibitors (-): 5-Pregnene-3beta,20alpha-diol; dehydroepiandrosterone; pregnenolone; progesterone; testosterone; Testosterone acetate
KM: 0.002 mM for NADPH; 0.04 mM for androst-4-ene-3,17-dione
kcat: 0.45 s-1 for testololactone (formed)
pH optimum: 6.5
pH range: 5.7-7.8 (about 50% of activity maximum at pH 5.7 and 7.8)

Prairie, R.L.; Talalay, P. Enzymatic formation of testololactone (1963), Biochemistry, 2, 203-208.
Organisms: Purpureocillium lilacinum
Substrates and products: androst-4-ene-3,17-dione + NADPH + O2 -> 3-oxo-13,17-secoandrost-4-ene-17,13alpha-lactone + NADP+ + H2O (product: testololactone)
Cofactors: NADPH (absolute requirement)
Inhibitors (-): CuSO4; p-Mercuriphenylsulfonate (in presence of NADPH); ZnSO4
Source tissue: mycelium
Temperature optimum: 30 °C (assay at)

Murray, M.; Mehta, I. Structure-activity relationships in the in vitro modulation of rat hepatic microsomal androst-4-ene-3,17,dione hydroxylase activities by derivatives of 5alpha- and 5beta-androstane (1999), J. Steroid Biochem., 35, 465-471.
Organisms: Rattus norvegicus
Inhibitors (-): 5alpha-androstane-17beta-ol (exhibits an IC50 of 0.046 mM against androstendione 6beta-hydroxylase activity and an IC50 of 0.026 against androstendione 16alpha-hydroxylase activity and an IC50 of 0.047 against androstendione 16beta-hydroxylase activity); 5alpha-androstane-3beta-ol (exhibits an IC50 of 0.11 mM against androstendione 6beta-hydroxylase activity and an IC50 of 0.071 mM against androstendione 16alpha-hydroxylase activity); 5alpha-androstane-3beta-ol-17-one (exhibits an IC50 of 0.12 mM against androstendione 6beta-hydroxylase activity and an IC50 of 0.14 against androstendione 16beta-hydroxylase activity); 5beta-androstane-17beta-ol (exhibits an IC50 of 0.11 mM against androstendione 6beta-hydroxylase activity and an IC50 of 0.065 against androstendione 16alpha-hydroxylase activity); 5beta-androstane-3-one-17-one (exhibits an IC50 of 0.084 mM against androstendione 7alpha-hydroxylase activity); 5beta-androstane-3beta-ol (exhibits an IC50 of 0.027 mM against androstendione 6beta-hydroxylase activity and an IC50 of 0.007 mM against androstendione 16alpha-hydroxylase activity); 5beta-androstane-3beta-ol-17-one (exhibits an IC50 of 0.047 mM against androstendione 6beta-hydroxylase activity and an IC50 of 0.06 mM against androstendione 7alpha-hydroxylase activity and an IC50 of 0.051 against androstendione 16alpha-hydroxylase activity and an IC50 of 0.087 against androstendione 16beta-hydroxylase activity; exhibits an IC50 of 0.095 against androstendione 16alpha-hydroxylase activity); 5beta-reduced steroids are more potent inhibitors than 5alpha-reduced epimers
IC50: 0.007 mM for 5beta-androstane-3beta-ol (exhibits an IC50 of 0.027 mM against androstendione 6beta-hydroxylase activity and an IC50 of 0.007 mM against androstendione 16alpha-hydroxylase activity); 0.026 mM for 5alpha-androstane-17beta-ol (IC50 of 0.026 mM against androstendione 16alpha-hydroxylase activity); 0.046 mM for 5alpha-androstane-17beta-ol (exhibits an IC50 of 0.046 mM against androstendione 6beta-hydroxylase activity); 0.047 mM for 5alpha-androstane-17beta-ol (IC50 of 0.047 mM against androstendione 16beta-hydroxylase activity); 0.065 mM for 5beta-androstane-17beta-ol (IC50 of 0.065 mM against androstendione 16alpha-hydroxylase activity); 0.071 mM for 5alpha-androstane-3beta-ol (exhibits an IC50 of 0.11 mM against androstendione 6beta-hydroxylase activity and an IC50 of 0.071 mM against androstendione 16alpha-hydroxylase activity); 0.084 mM for 5beta-androstane-3-one-17-one (exhibits an IC50 of 0.084 mM against androstendione 7alpha-hydroxylase activity); 0.095 mM for 5beta-androstane-3beta-ol-17-one (exhibits an IC50 of 0.095 mM against androstendione 16alpha-hydroxylase activity); 0.11 mM for 5beta-androstane-17beta-ol (exhibits an IC50 of 0.11 mM against androstendione 6beta-hydroxylase activity); 0.12 mM for 5alpha-androstane-3beta-ol-17-one (exhibits an IC50 of 0.12 mM against androstendione 6beta-hydroxylase activity); 0.14 mM for 5alpha-androstane-3beta-ol-17-one (IC50 of 0.14 mM against androstendione 16beta-hydroxylase activity)
Localisation: microsome
Source tissue: liver

Fan, L.Q.; You, L.; Brown-Borg, H.; Brown, S.; Edwards, R.J.; Corton, J.C. Regulation of phase I and phase II steroid metabolism enzymes by PPARa activators (2004), Toxicology, 204, 109-121.
Organisms: Rattus norvegicus
Natural substrates and products: androst-4-ene-3,17-dione + AH2 + O2 -> 3-oxo-13,17-secoandrost-4-ene-17,13alpha-lactone + A + H2O (enzyme levels increase after exposure of rats to di-n-butyl phthalate)
Substrates and products: androst-4-ene-3,17-dione + AH2 + O2 -> 3-oxo-13,17-secoandrost-4-ene-17,13alpha-lactone + A + H2O
Source tissue: liver

Yildirim, K.; Kuru, A.; Keskin, E.; Salihoglu, A.; Bukum, N. Biotransformation of androst-4-ene-3,17-dione by some fungi (2017), J. Chem. Res., 41, 594-597 .
Organisms: Aspergillus candidus, Aspergillus candidus MRC 200634, Aspergillus tamarii, Aspergillus tamarii MRC 72400, Aspergillus wentii, Aspergillus wentii MRC 200316, Mucor hiemalis, Mucor hiemalis MRC 70325
Substrates and products: androst-4-ene-3,17-dione + AH2 + O2 -> 14alpha-hydroxyandrost-4-ene-3,17-dione + 14alpha,17beta-dihydroxyandrost-4-en-3-one + 7alpha,17beta-dihydroxyandrost-4-en-3-one + A + H2O [Mucor hiemalis, Mucor hiemalis MRC 70325]; androst-4-ene-3,17-dione + AH2 + O2 -> 14alpha-hydroxyandrost-4-ene-3,17-dione + 6beta-hydroxyandrost-4-ene-3,17-dione + A + H2O [Aspergillus wentii, Aspergillus wentii MRC 200316]; androst-4-ene-3,17-dione + AH2 + O2 -> 17beta-hydroxyandrost-4-en-3-one + 11beta-hydroxyandrost-4-ene-3,17-dione + 17alpha-oxa-D-homo-androst-4-ene-3,17-dione + A + H2O [Aspergillus tamarii, Aspergillus tamarii MRC 72400]; androst-4-ene-3,17-dione + AH2 + O2 -> 17beta-hydroxyandrost-4-en-3-one + 14alpha-hydroxyandrost-4-ene-3,17-dione + 11alpha-hydroxyandrost-4-ene-3,17-dione + 15beta,17beta-dihydroxyandrost-4-en-3-one + 11alpha,17beta-dihydroxyandrost-4-en-3-one + 15alpha,17beta-dihydroxyandrost-4-en-3-one + A + H2O [Aspergillus candidus, Aspergillus candidus MRC 200634]

Enzyme: EC 1.14.99.12: androst-4-ene-3,17-dione monooxygenase.
Synonyms: 4-androstene-3,17-dione monooxygenase, androst-4-ene-3,17-dione 17-oxidoreductase, androst-4-ene-3,17-dione hydroxylase, androstene-3,17-dione hydroxylase, androstenedione monooxygenase, oxygenase, androstenedione mono-
KEGG pathways: Steroid hormone biosynthesis
Itagaki 1986, Protein: the steroid monooxygenase also has androstenedione monooxygenase activity